Ieramilimab (USAN/INN)
KEGG drug D12156

## Properties
- Formula: C6514H9974N1706O2056S44
- Exact mass: 146401.6067
- Mol weight: 146492.02
- Type: Peptide Monoclonal antibody
- Sequence: (Heavy chain) XVQLVQSGAE VKKPGASVKV SCKASGFTLT NYGMNWVRQA RGQRLEWIGW INTDTGEPTY ADDFKGRFVF SLDTSVSTAY LQISSLKAED TAVYYCARNP PYYYGTNNAE AMDYWGQGTT VTVSSASTKG PSVFPLAPCS RSTSESTAAL GCLVKDYFPE PVTVSWNSGA LTSGVHTFPA VLQSSGLYSL SSVVTVPSSS LGTKTYTCNV DHKPSNTKVD KRVESKYGPP CPPCPAPEFL GGPSVFLFPP KPKDTLMISR TPEVTCVVVD VSQEDPEVQF NWYVDGVEVH NAKTKPREEQ FNSTYRVVSV LTVLHQDWLN GKEYKCKVSN KGLPSSIEKT ISKAKGQPRE PQVYTLPPSQ EEMTKNQVSL TCLVKGFYPS DIAVEWESNG QPENNYKTTP PVLDSDGSFF LYSRLTVDKS RWQEGNVFSC SVMHEALHNH YTQKSLSLSL G (Light chain) DIQMTQSPSS LSASVGDRVT ITCSSSQDIS NYLNWYLQKP GQSPQLLIYY TSTLHLGVPS RFSGSGSGTE FTLTISSLQP DDFATYYCQQ YYNLPWTFGQ GTKVEIKRTV AAPSVFIFPP SDEQLKSGTA SVVCLLNNFY PREAKVQWKV DNALQSGNSQ ESVTEQDSKD STYSLSSTLT LSKADYEKHK VYACEVTHQG LSSPVTKSFN RGEC (Disulfide bridge: H22-H96, H139-L214, H152-H208, H231-H'231, H234-H'234, H266-H326, H372-H430, H'22-H'96, H'139-L'214, H'152-H'208, H'266-H'326, H'372-H'430, L23-L88, L134-L194, L'23-L'88, L'134-L'194)

## Efficacy
- Antineoplastic, Immune checkpoint inhibitor

## Targets
- LAG3 (CD223)

## Class
- Antineoplastic
- DG02938  Immune checkpoint inhibitor

## Classification
- Drug groups > Antineoplastic > DG02938  Immune checkpoint inhibitor
- Target-based classification of drugs > Cell surface molecules and ligands > Other cell surface molecules > Immune checkpoints > LAG3 (CD223)

## Cross-references
- CAS: 2137049-37-5
- PubChem: 497620569
